Organism: Homo sapiens

Complexes listed under this subunit:
- [this subunit] x8 [PDB; PDB:5bon, PDB:7b66, PDB:7b7v, PDB:7b63, PDB:7aom, PDB:7r0d, PDB:6t5j, PDB:7b65]

Subunit: NUDT15